Caption: EGFR signaling up-regulates glycolysis and the pentose phosphate pathway. Intracellular concentration (pmol/million cells) of key metabolites involved in glycolysis and pentose phosphate pathway (PPP) after the inhibition of EGFR signaling is shown. Error bars indicate S.D. (n = 3). Total metabolites were extracted with methanol from HCC827, PC9 or H1975 cells treated with DMSO (blue) or erlotinib (red, 1 μm) for 6 h. Representative metabolites such as glucose 6-phosphate (G6P), fructose 1,6-bisphosphate (FBP), glyceraldehyde 3-phosphate (G3P), dihydroxyacetone phosphate (DHAP), 3-phosphoglycerate (3PG), phosphoenolpyruvate (PEP), pyruvate (PA), lactate (LA), 6-phosphogluconate (6PG), ribulose 5-phosphate (Ru5P), ribose 5-phosphate (R5P), and ATP are shown here. Others are listed in supplemental Table 1.
Paper: Epidermal Growth Factor Receptor (EGFR) Signaling Regulates Global Metabolic Pathways in EGFR-mutated Lung Adenocarcinoma. Hideki Makinoshima, et al. J Biol Chem. 2014 Jul 25;289(30):20813-20823. PMC4110289, F3
Pathway figure: EGFR signaling up-regulates glycolysis and the pentose phosphate pathway
